USP51 (Homo sapiens): relations recorded in Comparative Toxicogenomics Database

USP51 is affected by 2-palmitoylglycerol [PMID 37199045]; N(alpha)-methyl-L-tryptophan [PMID 31054353]; acrylamide [PMID 32763439]; atrazine [PMID 22378314]; benzo[a]pyrene [PMID 27901495]; fonofos [PMID 22847954]; hydroquinone [PMID 31256213]; iron dichloride [PMID 35984750]; methyl methanesulfonate [PMID 23649840]; methylmercury chloride [PMID 28001369]; nickel atom [PMID 24768652, 25583101]; parathion [PMID 22847954]; sodium arsenite [PMID 29301061]; sunitinib [PMID 31533062]; terbufos [PMID 22847954]; thimerosal [PMID 27188386]; valproic acid [PMID 23179753, 25979313, 27188386, 28001369].